Biosynthesis of Pelgipeptin A, Pelgipeptin B, Pelgipeptin C, Pelgipeptin D  in Paenibacillus elgii

Organism: Paenibacillus elgii (NCBI taxon 189691)
Biosynthetic class: NRPS, Type I
Locus: JQ745271.1
Annotation: completeness unknown, quality questionable.

Compounds
- Pelgipeptin A: C52H88N12O12, 1072.6645 Da; class Macrocyclic; SMILES O=C(NC(C(NC(C(NC(C(NC(C(NC(C(O1)=O)CO)=O)CC(C)C)=O)C(C)C)=O)CCN)=O)CC(C)C)C(NC(C(CCN)NC(C(C(C)C)NC(C(CCN)NC(CC1C(C)C)=O)=O)=O)=O)CC2=CC=CC=C2; structure evidence: MS/MS [doi:10.1111/j.1574-6968.2010.02040.x]; database ids npatlas:NPA020371
- Pelgipeptin B: C54H92N12O12, 1100.6957 Da; class Macrocyclic; SMILES CCC(C1C(NC(CCN)C(NC(CC2=CC=CC=C2)C(NC(CC(C)C)C(NC(CCN)C(NC(C(C)C)C(NC(CC(C)C)C(NC(CO)C(OC(C(CC)C)CC(NC(CCN)C(N1)=O)=O)=O)=O)=O)=O)=O)=O)=O)=O)C; bioactivity: antibacterial; structure evidence: MS/MS [doi:10.1111/j.1574-6968.2010.02040.x]; database ids npatlas:NPA020372
- Pelgipeptin C: C53H90N12O12, 1086.6801 Da; class Macrocyclic; SMILES O=C1OC(C(CC)C)CC(NC(CCN)C(NC(C(C)C)C(NC(CCN)C(NC(CC2=CC=CC=C2)C(NC(CC(C)C)C(NC(CCN)C(NC(C(C)C)C(NC(CC(C)C)C(NC1CO)=O)=O)=O)=O)=O)=O)=O)=O)=O; bioactivity: antibacterial; structure evidence: MS/MS [doi:10.1007/s12275-011-1153-7]
- Pelgipeptin D : C53H90N12O12, 1086.6801 Da; class Macrocyclic; SMILES O=C(NC(C(NC(C(NC(C(NC(C(NC(C(O1)=O)CO)=O)CC(C)C)=O)C(C)C)=O)CCN)=O)CC(C)C)C(NC(C(CCN)NC(C(C(CC)C)NC(C(CCN)NC(CC1C(C)C)=O)=O)=O)=O)CC2=CC=CC=C2; bioactivity: antibacterial; structure evidence: MS/MS [doi:10.1007/s12275-011-1153-7]

Assembly line
Modules named Unk have no recorded position, so they may be out of order or listed twice.
Module Unk01 on plpD (NRPS type1): adenylation selecting 2,4-diaminobutyric acid [Sequence-based prediction; Structure-based inference; Enzyme-coupled assay]
Module Unk02 on plpE (NRPS type1): adenylation selecting isoleucine [Sequence-based prediction; Structure-based inference; Enzyme-coupled assay]
Module Unk03 on plpE (NRPS type1): adenylation selecting 2,4-diaminobutyric acid [Sequence-based prediction; Structure-based inference]
Module Unk04 on plpE (NRPS type1): adenylation selecting phenylalanine [Sequence-based prediction; Structure-based inference; Enzyme-coupled assay]
Module Unk05 on plpE (NRPS type1): adenylation selecting leucine [Sequence-based prediction; Structure-based inference]
Module Unk06 on plpE (NRPS type1): adenylation selecting 2,4-diaminobutyric acid [Sequence-based prediction; Structure-based inference]
Module Unk07 on plpE (NRPS type1): adenylation selecting valine [Sequence-based prediction; Structure-based inference]
Module Unk08 on plpE (NRPS type1): adenylation selecting leucine [Sequence-based prediction; Structure-based inference]
Module Unk09 on plpF (NRPS type1): adenylation selecting serine [Sequence-based prediction; Structure-based inference; Enzyme-coupled assay]

Genes, in cluster order
- plpA (AFJ14790.1): PlpA. predicted role: biosynthetic, additional; domain order Aminotran_3
- plpB (AFJ14791.1): PlpB
- plpC (AFJ14792.1): PlpC. predicted role: biosynthetic, additional; domain order ACPS
- plpD (AFJ14793.1): PlpD. predicted role: biosynthetic; domain order Condensation_Starter - AMP-binding - PCP - Condensation_LCL
- plpE (AFJ14794.1): PlpE. predicted role: biosynthetic; domain order AMP-binding - PCP - Condensation_LCL - AMP-binding - PCP - Condensation_LCL - AMP-binding - PCP - Epimerization - TIGR01720 - Condensation_DCL - AMP-binding - PCP - Condensation_LCL - AMP-binding - PCP - Condensation_LCL - AMP-binding - PCP - Epimerization - TIGR01720 - Condensation_DCL - AMP-binding - PCP - Condensation_LCL
- plpF (AFJ14795.1): PlpF. predicted role: biosynthetic; domain order AMP-binding - PCP - Thioesterase
- plpG (AFJ14796.1): PlpG. predicted role: transport
- plpH (AFJ14797.1): PlpH. predicted role: transport

References: PMID 22958453, doi:10.1111/j.1574-6968.2010.02040.x, doi:10.1007/s12275-011-1153-7